MNXR129607: glutathione transferase

Reaction: etacrynic acid (MNXM104962) + glutathione (MNXM490899) = S-(Ethacrynyl)glutathione (MNXM169039) + chloride (MNXM735978)
Not balanced or not checked.
Compounds:
- etacrynic acid (MNXM104962; chebi:4876), C13H12Cl2O4, charge 0, SMILES C=C(CC)C(=O)C1=C(Cl)C(Cl)=C(OCC(=O)O)C=C1
- glutathione (MNXM490899; chebi:57925), C10H16N3O6S, charge -1, SMILES [NH3+][C@@H](CCC(=O)N[C@@H](CS)C(=O)NCC(=O)[O-])C(=O)[O-]
- S-(Ethacrynyl)glutathione (MNXM169039; sabiorkM:25201)
- chloride (MNXM735978; chebi:17996), Cl, charge -1, SMILES [Cl-]
EC numbers: 2.5.1.18 (glutathione transferase)

The same reaction in each source database:
- SABIO-RK 10313: Reduced glutathione + Ethacrynic acid = HCl + S-(Ethacrynyl)glutathione
